MNXR164360: reaction in the MetaNetX namespace

Reaction: a peptidyl-carrier protein + pre-acinetobactin = N-hydroxyhistamine + a 2,3-dihydroxybenzoylmethyloxazolinyl-[L-threonyl-carrier protein]
Mass and charge balanced.

The same reaction in each source database:
- MetaCyc RXN-19489: N-hydroxyhistamine + a 2,3-dihydroxybenzoylmethyloxazolinyl-[L-threonyl-carrier protein] => pre-acinetobactin + a peptidyl-carrier protein
